Autophagy-vesicle nucleation/elongation/maturation, LC3-II formation
KEGG network element N00156, Homo sapiens
Type: Reference

## Definition
LC3 -- ATG4 >> ATG7 >> ATG3 >> (ATG12+ATG5+ATG16L1) -> LC3-II

## Steps
(1) LC3 (MAP1LC3A, MAP1LC3B, MAP1LC3B2, MAP1LC3C) is converted or moved to LC3-II ((MAP1LC3A, MAP1LC3B, MAP1LC3B2, MAP1LC3C)+Phosphatidylethanolamine) by ATG4 (ATG4A, ATG4B, ATG4C, ATG4D), then ATG7, then ATG3, then (ATG12+ATG5+ATG16L1).

## Metabolites
- Phosphatidylethanolamine (C00350)

## Genes
- MAP1LC3A; microtubule associated protein 1 light chain 3 alpha (GeneID 84557)
- MAP1LC3B; microtubule associated protein 1 light chain 3 beta (GeneID 81631)
- MAP1LC3B2; microtubule associated protein 1 light chain 3 beta 2 (GeneID 643246)
- MAP1LC3C; microtubule associated protein 1 light chain 3 gamma (GeneID 440738)
- ATG4A; autophagy related 4A cysteine peptidase (GeneID 115201)
- ATG4B; autophagy related 4B cysteine peptidase (GeneID 23192)
- ATG4C; autophagy related 4C cysteine peptidase (GeneID 84938)
- ATG4D; autophagy related 4D cysteine peptidase (GeneID 84971)
- ATG7; autophagy related 7 (GeneID 10533)
- ATG3; autophagy related 3 (GeneID 64422)
- ATG12; autophagy related 12 (GeneID 9140)
- ATG5; autophagy related 5 (GeneID 9474)
- ATG16L1; autophagy related 16 like 1 (GeneID 55054)

## Network maps
- Autophagy (nt06532)
- Kaposi sarcoma-associated herpesvirus (KSHV) (nt06164)
- Shigella (nt06182)

## Pathways
- Autophagy - animal (hsa04140)

## References
- Kim KH and Lee MS. Autophagy--a key player in cellular and body metabolism. Nat Rev Endocrinol 10:322-37 (2014) doi:10.1038/nrendo.2014.35
- Tanida I et al. LC3 conjugation system in mammalian autophagy. Int J Biochem Cell Biol 36:2503-18 (2004) doi:10.1016/j.biocel.2004.05.009
- Noda NN and Inagaki F. Mechanisms of Autophagy. Annu Rev Biophys 44:101-22 (2015) doi:10.1146/annurev-biophys-060414-034248
